Reaction: Methylglyoxal + NADPH + H+ <=> Hydroxyacetone + NADP+
KEGG reaction R02528

Equation
Methylglyoxal + NADPH + H+ <=> Hydroxyacetone + NADP+

Compounds
* NADPH (C00005, C21H30N7O17P3)
* NADP+ (C00006, C21H29N7O17P3)
* H+ (C00080, H)
* Methylglyoxal (C00546, C3H4O2)
* Hydroxyacetone (C05235, C3H6O2)

Substrate-product pairs
* NADPH / NADP+ (RC00001)
* Methylglyoxal / Hydroxyacetone (RC00739)

Pathways
* Propanoate metabolism (map00640)
* Metabolic pathways (map01100)

Enzymes
* (EC 1.1.1.-)

Orthologs
* NADP-dependent alcohol dehydrogenase (yqhD, K08325): E. coli yqhD

Cross-references
* RHEA: 27989
